hydroxyjasmonate sulfate biosynthesis

Organism: Arabidopsis thaliana
Source: AraCyc 15.0

Identifier: PWY-6235
Synonyms: OHJA sulfate biosynthesis; hydroxyjasmonic acid sulfate biosynthesis
Pathway class: Jasmonate Biosynthesis
Linked pathways: a jasmonate -> jasmonic acid biosynthesis; (-)-jasmonate -> jasmonic acid biosynthesis
Evidence: experimental
References: PMID 12637544

Summary:
Jasmonates are an important class of compounds, related to jasmonic acid, found in many, if not all, plant species. These compounds may participate in a number of biological processes including resistance to herbivores and some pathogens, senescence, reproductive development, and protection against ozone (reviewed in [PMID 19025383, 16807821, 17513307]). 

Many different jasmonate precursors and jasmonate derivatives, including trans-tuberonic acid (12-OHJA) and a 12-hydroxyjasmonate sulfate (12-OHJA sulfate) have been identified throughout the plant kingdom [PMID 17995915]. No biological activity has been attributed to the sulfated 12-OHJA derivative. Unlike the active compound, methyl JA, a 12-hydroxyjasmonate sulfate does not inhibit germination or root elongation in tomato seedlings [PMID 17995915]. Moreover, this is not likely to be a hydrolyzable storage form of hydroxyjasmonate because the Arabidopsis genome is not predicted to encode sulfatases [PMID 12637544]. The biological relevance of 12-OHJA is more ambiguous. trans-tuberonic acid behaves the same as a 12-hydroxyjasmonate sulfate in root growth and germination assays in tomato, suggesting that it is also biologically inactive in that species [PMID 17995915]. However, 12-OHJA can induce tuber formation in potatoes. 12-OHJA also prompts distinct sets of transcriptional changes when compared to other jasmonates in tomato [PMID 17995915]. Neither of these compounds has been functionally characterized in Arabidopsis thaliana.

Two enzymes are required for this biological pathway. To date, no hydroxylase capable of catalyzing the formation of trans-tuberonic acid or an 11-hydroxyjasmonate have been identified. But, in vitro analyses have led to the indentification of an enzyme, sulfotransferase, capable of acting on both these substrates [PMID 12637544]. As seen with other aspects of the JA biosynthetic pathway, there may be multiple levels of regulation controlling the synthesis of these compounds. For example, transcript levels of the ST2A enzyme are up-regulated by its substrate, trans-tuberonic acid indicating a possible feed-forward loop to tightly regulate the level of free 12-OHJA in Arabidopsis thaliana [PMID 12637544].

Reactions in order:
1. a jasmonate + oxygen + NADPH + H+ => tuberonic acid + NADP+ + H2O (EC 1.14.13.dl; RXN-10450)
   enzyme: IAA-amino acid conjugate hydrolase, encoded by AT5G54140.1, AT1G51780.1; evidence: computational
   enzyme: amidohydrolase-IAR3, encoded by iar3 (AT1G51760.1); located in endoplasmic reticulum; evidence: experimental, PMID 24052260
2. tuberonic acid + 3'-phosphoadenylyl-sulfate => adenosine 3',5'-bisphosphate + a 12-hydroxyjasmonate sulfate + H+ (EC 2.8.2; RXN-10451)
   enzyme: 12-hydroxyjasmonate sulfotransferase, encoded by AT5G07010.1; Km tuberonic acid 10 µM, 3'-phosphoadenylyl-sulfate 1 µM; evidence: experimental, PMID 12637544
   enzyme: 12-hydroxyjasmonate sulfotransferase, encoded by AT5G07000.1; evidence: computational

Genes (5): ILL3, IAR3, ILL5, ST2A, ST2B
